Organism: Streptomyces coelicolor A3(2)
Source: Abasy Atlas

Activated targets (1):
- SCO4768, two-component regulator: strong evidence

Regulon: SCO3323 regulon
